MNXR145855: reaction in the MetaNetX namespace

Reaction: (25R)-cholest-5-ene-3beta,26-diol (MNXM1363872) + 2 an oxidized ferredoxin [iron-sulfur] cluster (MNXM178) + H2O (WATER) = 2 a reduced ferredoxin [iron-sulfur] cluster (MNXM169) + 2 H(+) (MNXM1) + cholesterol (MNXM726122) + O2 (MNXM735438)
Mass and charge balanced.
Compounds:
- (25R)-cholest-5-ene-3beta,26-diol (MNXM1363872; chebi:76591), C27H46O2, charge 0, SMILES C[C@@H](CO)CCC[C@@H](C)[C@H]1CC[C@H]2[C@@H]3CC=C4C[C@@H](O)CC[C@]4(C)[C@H]3CC[C@]12C
- an oxidized ferredoxin [iron-sulfur] cluster (MNXM178; metacycM:Oxidized-ferredoxins), Fe2S2*8, charge 2, SMILES [*][*][Fe+3]1([*][*])[S-2][Fe+3]([*][*])([*][*])[S-2]1
- H2O (WATER; mnx:WATER), H2O, charge 0, SMILES [H]O[H]
- a reduced ferredoxin [iron-sulfur] cluster (MNXM169; metacycM:Reduced-ferredoxins), Fe2S2*8, charge 1, SMILES [*][*][Fe+2]1([*][*])[S-2][Fe+3]([*][*])([*][*])[S-2]1
- H(+) (MNXM1; mnx:PROTON), H, charge 1, SMILES [H+]
- cholesterol (MNXM726122; chebi:16113), C27H46O, charge 0, SMILES CC(C)CCC[C@@H](C)[C@H]1CC[C@H]2[C@@H]3CC=C4C[C@@H](O)CC[C@]4(C)[C@H]3CC[C@]12C
- O2 (MNXM735438; chebi:15379), O2, charge 0, SMILES O=O

The same reaction in each source database:
- MetaCyc RXN-17656: cholesterol + 2 a reduced ferredoxin [iron-sulfur] cluster + 2 H+ + dioxygen => (25R)-26-hydroxycholesterol + 2 an oxidized ferredoxin [iron-sulfur] cluster + H2O
